Organism: Homo sapiens

Regulation collected from pathway and interaction resources:
NFKB1 (Nuclear factor NF-kappa-B p105 subunit) induces transcription of [this gene product] [TransmiR; PMID 19021527, 20061417, 22927641, 24107356, 24985472]
RELA (Transcription factor p65) induces transcription of [this gene product] [TransmiR; PMID 25623956, 25757558, 26224317, 26718614]
BRCA1 (Breast cancer type 1 susceptibility protein) induces transcription of [this gene product] [TransmiR; PMID 19190326, 22936386, 25417703]
SPI1 (Transcription factor PU.1) induces transcription of [this gene product] [TransmiR; PMID 20375304, 21730352, 28399410]
HIF1A (Hypoxia-inducible factor 1-alpha) induces transcription of [this gene product] [TransmiR; PMID 26045293, 27783707]
MYC (Myc proto-oncogene protein) activates (majority of sources) or inhibits [this gene product] [TransmiR; PMID 18066065, 24550252]
ZBTB16 (Zinc finger and BTB domain-containing protein 16) represses transcription of [this gene product] [TransmiR; PMID 18568019, 25705792]
BRD4 (Bromodomain-containing protein 4) induces transcription of [this gene product] [TransmiR; PMID 26855180]
CTNNB1 (Catenin beta-1) induces transcription of [this gene product] [TransmiR; PMID 24561623]
EED (Polycomb protein EED) represses transcription of [this gene product] [TransmiR; PMID 24699235]
EGR3 (Early growth response protein 3) induces transcription of [this gene product] [TransmiR; PMID 23733368]
EPAS1 (Endothelial PAS domain-containing protein 1) induces transcription of [this gene product] [TransmiR; PMID 26045293]
ETS1 (Protein C-ets-1) induces transcription of [this gene product] [TransmiR; PMID 21738483]
EZH2 (Histone-lysine N-methyltransferase EZH2) represses transcription of [this gene product] [TransmiR; PMID 24699235]
FOXP3 (Forkhead box protein P3) induces transcription of [this gene product] [TransmiR; PMID 25712342]
HDAC1 (Histone deacetylase 1) represses transcription of [this gene product] [TransmiR; PMID 26224317]
HOXD10 (Homeobox protein Hox-D10) represses transcription of [this gene product] [TransmiR; PMID 25010866]
IL1B (Interleukin-1 beta) induces transcription of [this gene product] [TransmiR; PMID 19333945]
JUN (Transcription factor Jun) induces transcription of [this gene product] [TransmiR; PMID 26718614]
KMT2A (Histone-lysine N-methyltransferase 2A) induces transcription of [this gene product] [TransmiR; PMID 24699235]
MITF (Microphthalmia-associated transcription factor) regulates transcription of [this gene product] [TransmiR; PMID 19056895]
NFE2L2 (Nuclear factor erythroid 2-related factor 2) induces transcription of [this gene product] [TransmiR; PMID 25623956]
RBBP5 (Retinoblastoma-binding protein 5) induces transcription of [this gene product] [TransmiR; PMID 24699235]
STAT3 (Signal transducer and activator of transcription 3) induces transcription of [this gene product] [TransmiR; PMID 25607648]
TCF4 (Transcription factor 4) induces transcription of [this gene product] [TransmiR; PMID 24561623]
TGFB1 (Transforming growth factor beta-1 proprotein) induces transcription of [this gene product] [TransmiR; PMID 20375304]
TLR2 (Toll-like receptor 2) induces transcription of [this gene product] [TransmiR; PMID 20375304]
TNFSF12 (Tumor necrosis factor ligand superfamily member 12) induces transcription of [this gene product] [TransmiR; PMID 20098732]
TP53 (Cellular tumor antigen p53) represses transcription of [this gene product] [TransmiR; PMID 25757558]

Target: hsa-miR-146a-3p
Identifier: MIMAT0004608